Organism: Pseudomonas aeruginosa PAO1
Location: Cytoplasmic
General function: oxidation-reduction process
Specific function: UDP-N-acetylmuramate dehydrogenase activity, oxidoreductase activity, flavin adenine dinucleotide binding, catalytic activity, oxidoreductase activity, acting on CH-OH group of donors

Gene Ontology
Function: UDP-N-acetylmuramate dehydrogenase activity; oxidoreductase activity; flavin adenine dinucleotide binding; catalytic activity; oxidoreductase activity, acting on CH-OH group of donors
Process: oxidation-reduction process

Protein: hypothetical protein (PA0317)